NIK250
KEGG compound C11212

## Properties
Formula: C26H27N3O4S2
Exact mass: 509.1443
Mol weight: 509.6403

## Cross-references
CAS: 126444-09-5
PubChem: 13392
ChEBI: 7437
NIKKAJI: J362.835C
